L type Calcium channel

Organism: Homo sapiens

Transport
Calcium: Neuron, Extracellular Space => Neuron, Cytoplasm; transporter in Neuron, Cell Membrane
Calcium: Extracellular Space => Pancreas, Beta cell, Cytoplasm; transporter in Pancreas, Beta cell, Cell Membrane

Subunits
Voltage-dependent P/Q-type calcium channel subunit alpha-1A (CACNA1A, UniProt O00555). Voltage-sensitive calcium channels (VSCC) mediate the entry of calcium ions into excitable cells and are also involved in a variety of calcium-dependent processes, including muscle contraction, hormone or neurotransmitter release, gene expression, cell motility, cell division and cell death. The isoform alpha-1A gives rise to P and/or Q-type calcium currents. P/Q-type calcium channels belong to the 'high-voltage activated' (HVA) group and are blocked by the funnel toxin (Ftx) and by the omega-agatoxin- IVA (omega-Aga-IVA). They are however insensitive to dihydropyridines (DHP), and omega-conotoxin-GVIA (omega-CTx-GVIA)
Voltage-dependent L-type calcium channel subunit beta-1 (CACNB1, UniProt Q02641). The beta subunit of voltage-dependent calcium channels contributes to the function of the calcium channel by increasing peak calcium current, shifting the voltage dependencies of activation and inactivation, modulating G protein inhibition and controlling the alpha-1 subunit membrane targeting
Voltage-dependent calcium channel subunit alpha-2/delta-2 (CACNA2D2, UniProt Q9NY47), 2 copies. The alpha-2/delta subunit of voltage-dependent calcium channels regulates calcium current density and activation/inactivation kinetics of the calcium channel. Acts as a regulatory subunit for P/Q-type calcium channel (CACNA1A), N-type (CACNA1B), L-type (CACNA1C OR CACNA1D) and possibly T-type (CACNA1G). Overexpression induces apoptosis